Organism: Bos taurus
Type: enzyme
General function: Energy production and conversion

## Associated metabolites
Hydrogen

Protein: ATP synthase subunit a (UniProt Q85E95, BMDBP00779)